GPNMB: pathway-derived functional interactions
Reactome functional interaction network. Organism: Homo sapiens.

GPNMB acts on [catalysis] HIF1A.
GPNMB is functionally linked, without direction, to [same complex, shared input] EGFR, HBEGF, LRRK2, PTK6.